Pathway: L-rhamnose degradation
Organism: Enterococcus faecalis (strain ATCC 700802 / V583)

Class: Carbohydrate degradation

Sub-pathway: glycerone phosphate from L-rhamnose
Step 1 of 3: L-rhamnose isomerase, gene rhaA (EF_0434), UniProt Q838L2, EC 5.3.1.14
  L-rhamnopyranose = L-rhamnulose [RHEA:23160]
  Cofactors: Mn(2+)
  Location: Cytoplasm
  Evidence for the pathway: by sequence model
Step 2 of 3: Rhamnulokinase, gene rhaB (EF_0433), UniProt Q838L3, EC 2.7.1.5
  L-rhamnulose + ATP = L-rhamnulose 1-phosphate + ADP + H(+) [RHEA:20117]
  Cofactors: Mg(2+)
  Function: Involved in the catabolism of L-rhamnose (6-deoxy-L-mannose). Catalyzes the transfer of the gamma-phosphate group from ATP to the 1-hydroxyl group of L-rhamnulose to yield L-rhamnulose 1-phosphate.
  Evidence for the pathway: by sequence model
Step 3 of 3: Rhamnulose-1-phosphate aldolase, gene rhaD (EF_0435), UniProt Q838L1, EC 4.1.2.19
  L-rhamnulose 1-phosphate = (S)-lactaldehyde + dihydroxyacetone phosphate [RHEA:19689]
  Cofactors: Zn(2+)
  Location: Cytoplasm
  Function: Catalyzes the reversible cleavage of L-rhamnulose-1-phosphate to dihydroxyacetone phosphate (DHAP) and L-lactaldehyde.
  Evidence for the pathway: by sequence model
